Organism: Mycoplasma mobile (strain ATCC 43663 / 163K / NCTC 11711) (Mesomycoplasma mobile)

Sub-pathway: UDP from UMP (UMPK route)
Step 1 of 1: Uridylate kinase, gene pyrH (MMOB0540), UniProt Q6KIN6, EC 2.7.4.22
  UMP + ATP = UDP + ADP [RHEA:24400]
  Regulation: Inhibited by UTP.
  Location: Cytoplasm
  Evidence for the pathway: by sequence model

Pathway: CTP biosynthesis via de novo pathway (pyrimidine metabolism) in Mycoplasma mobile (strain ATCC 43663 / 163K / NCTC 11711) (Mesomycoplasma mobile).
